Primary biliary cirrhosis
Organism: Homo sapiens
Source: DisGeNet, disease

Members (38):
1. ABCB4, ABCC2, ABCG2, CCL5, CD3D, CD80, CDH5, CLEC16A, CXCL10, CXCL9, CXCR5, DENND1B, ENTPD2, HIF1A, ICAM3, IGFBP1, IL12A, IL12B, IL12RB1, IL7R, IRF5, KRT7, LOX, LOXL2, MMEL1, NFKB1, NSA2, POU2AF1, SLC4A2, SLC51A, SLC51B, SPIB, STAT4, TNFRSF1A, TNFSF15, TNPO3, TYK2, UBD